Molecular signaling pathway underlying the antioxidant and anti-inflammatory effects of SME in LPS-stimulated microglial cells
Antioxidant and Anti-Inflammatory Activities of Methanol Extract of Senna septemtrionalis (Viv.) H.S. Irwin & Barneby Through Nrf2/HO-1-Mediated Inhibition of NF-κB Signaling in LPS-Stimulated Mouse Microglial Cells. Jae Sung Lim, et al. Int J Mol Sci. 2025 Mar;26(5). PMC11900505, F8

Molecular signaling pathway underlying the antioxidant and anti-inflammatory effects of SME in LPS-stimulated microglial cells. LPS and other stressors induce neuroinflammation by activating the NF-κB and MAPK signaling pathways [87,88,89]. This study demonstrated that SME exerted its antioxidant effects by activating the Nrf2/HO-1 signaling pathway. In contrast, its anti-inflammatory effect was achieved by inhibiting the NF-κB and MAPK signaling pathways in LPS-stimulated BV2 cells. Additionally, treatment with SnPP, a specific HO-1 inhibitor, reversed the suppression of inflammatory mediators such as NO and proinflammatory cytokine in LPS-stimulated BV2 cells. Notably, when SnPP inhibited HO-1 expression in the LPS-stimulated cells, SME treatment failed to inhibit NF-κB nuclear translocation in these cells. In summary, SME exhibited both antioxidant and anti-inflammatory effects on the LPS-activated microglial cells, with its antioxidant effect partially contributing to its anti-inflammatory activity

Possible Homo sapiens genes, matched automatically to the figure's text: IRF6, SNRPE, CRK, MAPK14, MAPK1, AIMP2, GRAP2, AHSA1, POLDIP2, MAPK11, MAPK12, MAPK13, EPHB2, MAPK3, MAPK8, MAPK9, MAPK10, GABPA, NFE2L2, NFKB1, HMOX1, FOS, FOSB, JUN, JUNB, JUND, FOSL1, FOSL2, TNF, NOS2, ISYNA1, IL6, PTGS2, MTCO2P12, IL1A, IL1B
